MNXR95344: Acyl-CoA: diacylglycerol acyltransferase (16:0)

Reaction: hexadecanoyl-CoA (MNXM1106160) + 1,2-Diacyl-sn-glycerol (1-(11Z)-octadecenoyl,2-(9Z)-octadecenoyl, 18:1(11Z)/18:1(9Z)) (MNXM145566) = CoA (MNXM727276) + Triacylglycerol (18:1(11Z)/18:1(9Z)/16:0) (MNXM728756)
Not balanced or not checked.

The same reaction in each source database:
- BiGG ACOADAGAT18111Z1819Z160 (Acyl-CoA: diacylglycerol acyltransferase (16:0)): Coenzyme A + Triacylglycerol (18:1(11Z)/18:1(9Z)/16:0) = Palmitoyl-CoA (n-C16:0CoA) + 1,2-Diacyl-sn-glycerol (1-(11Z)-octadecenoyl,2-(9Z)-octadecenoyl, 18:1(11Z)/18:1(9Z))
